STK31 (Homo sapiens): relations recorded in Comparative Toxicogenomics Database

STK31 is affected by Aflatoxin B2 alpha [PMID 30157460]; Lasiocarpine [PMID 32234424]; N-Nitrosopyrrolidine [PMID 32234424]; O-methyleugenol [PMID 32234424]; S-(1,2-dichlorovinyl)-L-cysteine [PMID 35811015]; aflatoxin B1 [PMID 30157460]; benzo[a]pyrene [PMID 22316170, 32234424]; bisphenol A [PMID 31601247]; butanal [PMID 26079696]; fulvestrant [PMID 31601247]; propanal [PMID 26079696]; silicon dioxide [PMID 25895662].